glycerate 2-kinase
KEGG ortholog K00865
Symbol: glxK, garK
EC: 2.7.1.165

[Reactions catalysed]
* D-Glycerate + ATP <=> 2-Phospho-D-glycerate + ADP (R08572)

[Pathways]
* Glycine, serine and threonine metabolism (map00260)
* Glycerolipid metabolism (map00561)
* Glyoxylate and dicarboxylate metabolism (map00630)
* Metabolic pathways (map01100)
* Biosynthesis of secondary metabolites (map01110)
* Microbial metabolism in diverse environments (map01120)

[Functional classification]
* Enzymes > 2. Transferases > 2.7  Transferring phosphorus-containing groups > 2.7.1  Phosphotransferases with an alcohol group as acceptor > 2.7.1.165  glycerate 2-kinase

[Genes in model organisms]
* Escherichia coli K-12 MG1655: glxK, garK
* Bacillus subtilis subsp. subtilis 168: glxK
* Mycobacterium tuberculosis H37Rv: Rv2205c
* Pseudomonas aeruginosa PAO1: PA1052
* Synechocystis sp. PCC 6803: slr1840

[Cross-references]
* COG: COG1929
* GO: 0043798

[References]
* Bartsch O et al. Only plant-type (GLYK) glycerate kinases produce d-glycerate 3-phosphate. FEBS Lett 582:3025-8 (2008) doi:10.1016/j.febslet.2008.07.038
* Zelcbuch L et al. An in vivo metabolic approach for deciphering the product specificity of glycerate kinase proves that both E. coli's glycerate kinases generate 2-phosphoglycerate. PLoS One 10:e0122957 (2015) doi:10.1371/journal.pone.0122957
